Csnk2b: innate immunity interactions
Curated in InnateDB. Organism: Mus musculus.

Complex of 4 interactors (physical association). anti bait coimmunoprecipitation, brain, PMID 17174095
Complex of 4 interactors (physical interaction). anti tag coimmunoprecipitation, fibroblast, PMID 17174095
PRKCZ physically interacts with Csnk2b (physical interaction). anti tag coimmunoprecipitation, fibroblast, embryonic fibroblast cell line, PMID 10764587